Drug-induced DNA damage may be repaired by various DNA repair pathways, or apoptosis may be triggered as a result of attempted repair of platinum-induced damage by the Mismatch Repair pathway
TUMOR AND HOST FACTORS THAT MAY LIMIT EFFICACY OF CHEMOTHERAPY IN NON-SMALL CELL AND SMALL CELL LUNG CANCER. David J. Stewart. Crit Rev Oncol Hematol. ;75(3):173-234. PMC2888634, F4

Drug-induced DNA damage may be repaired by various DNA repair pathways, or apoptosis may be triggered as a result of attempted repair of platinum-induced damage by the Mismatch Repair pathway. Drug effect can also be reduced due to increased, decreased or mutated target.

Possible Homo sapiens genes, matched automatically to the figure's text: XPC, XPA, ERCC1, RAD23A, HDAC6, XRCC1, FANCD2, XRCC2, RAD51, BRCA1, FHIT, EME1, NPRL2, RRM1, DHFR
